MNXR194117: reaction in the MetaNetX namespace

Reaction: 2 Fe(II)-[cytochrome b5] + (7Z,10Z,13Z,16Z,19Z)-docosapentaenoyl-CoA + O2 = 2 Fe(III)-[cytochrome b5] + (4Z,7Z,10Z,13Z,16Z,19Z)-docosahexaenoyl-CoA + 2 H2O
Not balanced or not checked.

The same reaction in each source database:
- Rhea 63652: (7Z,10Z,13Z,16Z,19Z)-docosapentaenoyl-CoA + 2 Fe(II)-[cytochrome b5] + O2 + 2 H(+) = (4Z,7Z,10Z,13Z,16Z,19Z)-docosahexaenoyl-CoA + 2 Fe(III)-[cytochrome b5] + 2 H2O
